Curated chemical-gene interactions, Comparative Toxicogenomics Database
Organism: Caenorhabditis elegans

Effects on cell and tissue processes:
- the compound affects detection of oxidative stress (PMID 37254351)
- [the compound affects detection of oxidative stress] which results in increased abundance of Reactive Oxygen Species (PMID 37254351)
- [the compound affects detection of oxidative stress] which results in increased abundance of Superoxides (PMID 37254351)
- the compound affects determination of adult lifespan (PMID 37254351)
- the compound affects pigment accumulation in tissues (PMID 37254351)
- [the compound affects pigment accumulation in tissues] which results in increased abundance of Lipofuscin (PMID 37254351)

Compound: Allura Red AC Dye (MeSH C005915)
